hsa-miR-210-5p
Homo sapiens, miRTarBase

Content: experimentally tested microRNA to target interactions; genes are those of the organism named

Repressed targets with strong evidence (4):
- CFB (complement factor B): Luciferase reporter assay, Western blot; PMID 28397307
- SMR3B (submaxillary gland androgen regulated protein 3B): qRT-PCR, Western blot; PMID 26548949
- EGR3 (early growth response 3): Luciferase reporter assay, Western blotting, qRT-PCR; PMID 32138690
- TGIF2 (TGFB induced factor homeobox 2): Luciferase reporter assay, Western blotting, ChIP-seq (site GCAACTTGGATTAGAGGGGCC); PMID 34965271

Weak evidence from HITS-CLIP, PMID 19536157 (13):
CHD4, COL14A1, GGA1, GMPR, IFNLR1, INSIG1, LRRC20, MEF2D, MICOS10, MRO, NOTCH2, SCN7A, SNX12

Weak evidence from HITS-CLIP, PMID 21572407 (1):
- NACC2 (NACC family member 2)

Weak evidence from HITS-CLIP, PMID 23824327 (10):
- APBB3 (amyloid beta precursor protein binding family B member 3)
- DAZAP2 (DAZ associated protein 2)
- HIP1 (huntingtin interacting protein 1)
- MSANTD4 (Myb/SANT DNA binding domain containing 4 with coiled-coils)
- NIPAL1 (NIPA like domain containing 1)
- PDRG1 (p53 and DNA damage regulated 1)
- RPL18A (ribosomal protein L18a)
- USP49 (ubiquitin specific peptidase 49)
- XKR4 (XK related 4)
- ZKSCAN2 (zinc finger with KRAB and SCAN domains 2)

Weak evidence from HITS-CLIP, PMID 24906430 (1):
- REXO2 (RNA exonuclease 2)

Weak evidence from PAR-CLIP, PMID 20371350 (1):
CENPP

Weak evidence from PAR-CLIP, PMID 21572407 (2):
FBXO28 GIGYF1

Weak evidence from PAR-CLIP, PMID 22012620 (2):
- LONRF2 (LON peptidase N-terminal domain and ring finger 2)
- SPTLC2 (serine palmitoyltransferase long chain base subunit 2)

Weak evidence from PAR-CLIP, PMID 22100165 (1):
- PDE7A (phosphodiesterase 7A)

Weak evidence from PAR-CLIP, PMID 23446348 (6):
MOB4, MAP3K20, HSPE1-MOB4, H2AC19, H2AC18, STX17

Weak evidence from PAR-CLIP, PMID 23592263 (2):
- RETREG3 (reticulophagy regulator family member 3)
- RBM38 (RNA binding motif protein 38)

Weak evidence from PAR-CLIP, PMID 24398324 (2):
- BTG2 (BTG anti-proliferation factor 2)
- CCDC71L (coiled-coil domain containing 71 like)

Weak evidence from PAR-CLIP, PMID 26701625 (3):
- LARP1 (La ribonucleoprotein 1, translational regulator)
- NFIC (nuclear factor I C)
- TRIM41 (tripartite motif containing 41)

Weak evidence from PAR-CLIP, PMID 27292025 (1):
KDM6B

Weak evidence from RNA-seq, PMID 34215299 (2):
- OGFRL1 (opioid growth factor receptor like 1)
- LINC00654 (long independently transcribed non-coding RNA 654)
